solute carrier family 6 (neurotransmitter transporter, dopamine) member 3
KEGG ortholog K05036
Symbol: SLC6A3, DAT

Pathways
* Neuroactive ligand signaling (map04082)
* Synaptic vesicle cycle (map04721)
* Dopaminergic synapse (map04728)
* Parkinson disease (map05012)
* Pathways of neurodegeneration - multiple diseases (map05022)
* Cocaine addiction (map05030)
* Amphetamine addiction (map05031)
* Alcoholism (map05034)

Diseases
* Infantile-onset parkinsonism-dystonia (H02676)

Functional classification
* KEGG Orthology (KO) > Brite Hierarchies > Protein families: signaling and cellular processes > Transporters
* Transporters > Solute carrier family (SLC) > SLC6: Sodium- and chloride-dependent neurotransmitter transporter

Genes in model organisms
* Homo sapiens (human): SLC6A3
* Mus musculus (house mouse): Slc6a3
* Drosophila melanogaster (fruit fly): DAT
* Caenorhabditis elegans (nematode): dat-1
* Rattus norvegicus (rat): Slc6a3
* Danio rerio (zebrafish): slc6a3

Cross-references
* GO: 0005330
* TC: 2.A.22.1.3

References
* Uhl GR. Dopamine transporter: basic science and human variation of a key molecule for dopaminergic function, locomotion, and parkinsonism. Mov Disord 18 Suppl 7:S71-80 (2003) doi:10.1002/mds.10578
* Giros B et al. Cloning, pharmacological characterization, and chromosome assignment of the human dopamine transporter. Mol Pharmacol 42:383-90 (1992) PMID:1406597
